Complex: Ahr-Aip-HSP90AA1-Ptges3 complex
Organism: Mammalia
Source: CORUM 5.0

Subunits:
1. 
2. Ahr
3. Aip
4. Ptges3